MNXR199645: reaction in the MetaNetX namespace

Reaction: Leinamycin (MNXM1370453) + 2 an oxidized ferredoxin [iron-sulfur] cluster (MNXM178) + H2O (WATER) = 4'-deshydroxyleinamycin (MNXM1559646) + 2 a reduced ferredoxin [iron-sulfur] cluster (MNXM169) + 2 H(+) (MNXM1) + O2 (MNXM735438)
Mass and charge balanced.
Compounds:
- Leinamycin (MNXM1370453; chebi:80015), C22H26N2O6S3, charge 0, SMILES C/C1=C\[C@@H](O)C(=O)/C=C/C=C\C2=CSC(=N2)[C@@H](C)NC(=O)C[C@@]2(CC1)S(=O)SC(=O)[C@]2(C)O
- an oxidized ferredoxin [iron-sulfur] cluster (MNXM178; metacycM:Oxidized-ferredoxins), Fe2S2*8, charge 2, SMILES [*][*][Fe+3]1([*][*])[S-2][Fe+3]([*][*])([*][*])[S-2]1
- H2O (WATER; mnx:WATER), H2O, charge 0, SMILES [H]O[H]
- 4'-deshydroxyleinamycin (MNXM1559646; metacycM:CPD-25386), C22H26N2O5S3, charge 0, SMILES C/C1=C\[C@@H](O)C(=O)/C=C/C=C\C2=CSC(=N2)[C@@H](C)NC(=O)C[C@]2(CC1)[C@@H](C)C(=O)SS2=O
- a reduced ferredoxin [iron-sulfur] cluster (MNXM169; metacycM:Reduced-ferredoxins), Fe2S2*8, charge 1, SMILES [*][*][Fe+2]1([*][*])[S-2][Fe+3]([*][*])([*][*])[S-2]1
- H(+) (MNXM1; mnx:PROTON), H, charge 1, SMILES [H+]
- O2 (MNXM735438; chebi:15379), O2, charge 0, SMILES O=O
EC numbers: 1.14.15

The same reaction in each source database:
- MetaCyc RXN-22918: 4'-deshydroxyleinamycin + dioxygen + 2 a reduced ferredoxin [iron-sulfur] cluster + 2 H+ => leinamycin + H2O + 2 an oxidized ferredoxin [iron-sulfur] cluster
